Candidate Homo sapiens genes, from OCR of the figure and alias matching: PC, LPCAT3, CHKA

Caption: Schematic representation of phosphatidylcholine (PC) metabolism via the Kennedy pathway and Lands cycle. The Kennedy pathway illustrates de novo PC synthesis starting from choline, which is phosphorylated by choline kinase α (CHKA) to form phosphocholine. Phosphocholine is then converted to CDP-choline by CCT, and subsequently combined with diacylglycerol (DAG) to generate phosphocholine (PC). The Lands cycle depicts PC remodeling, in which polyunsaturated PC species (PC-PUFAs) are acylated by LPCAT3 to form lysophosphatidylcholine (LPC) + arachidonic acid (AA), which can be hydrolyzed by PLA2. The remodeled PC species can be reincorporated into membranes or subjected to oxidative stress via the Fenton reaction, leading to lipid peroxidation (ROS) and ferroptotic cell death. Arrows indicate metabolic flux and functional outcomes of PC remodeling
Paper: Lipid remodeling and ferroptosis in phosphatidylcholine-mediated tumor–stroma crosstalk. Manikandan Vani Raju, et al. Front Mol Biosci. 2026 Jan 28;13(NA). PMC12891836, F2
Pathway figure: Phosphatidylcholine (PC) metabolism via the Kennedy pathway and Lands cycle
